Beta-1 adrenergic receptor (ADRB1, UniProt P08588)

Organism: Homo sapiens

Reactions it takes part in:
Propranolol => [Propranolol:Beta-1 adrenergic receptor]

Regulation:
Beta-1 adrenergic receptor activates (+) Guanine nucleotide-binding protein alpha-beta-gamma
Beta-1 adrenergic receptor activates (+) Guanine nucleotide-binding protein alpha
Amiodarone inhibits (-) Beta-1 adrenergic receptor
Beta-1 adrenergic receptor inhibits (-) Adenylate cyclase type 1
Beta-1 adrenergic receptor inhibits (-) Adenylate cyclase type 1  ADCY1
[Propranolol:Beta-1 adrenergic receptor] inhibits (-) Adenylate cyclase type 1  ADCY1

Function:
Beta-adrenergic receptors mediate the catecholamine- induced activation of adenylate cyclase through the action of G proteins. This receptor binds epinephrine and norepinephrine with approximately equal affinity